Pathway figure: Drug Repositioning for Alzheimer’s Disease Based on Systematic ‘omics’ Data Mining
Paper: Drug Repositioning for Alzheimer’s Disease Based on Systematic ‘omics’ Data Mining. Ming Zhang, et al. PLoS One. 2016;11(12):e0168812. PMC5179106, F1

Caption: We searched the GWAS Catalogue, PubMed, and HMDB database, and extracted 244 genetic variations, 14 epigenetic modifications, 98 proteins and 86 metabolites associated with AD. We also extracted 1179 protein-metabolite interactions based on the HMDB database and found 200 proteins linked to ≥2 AD associated metabolites. In total, we shortlisted 524 AD-related proteins, 8 of which were revealed by 2 ‘omics’ approaches. By using the TTD and DrugBank database, we extracted information on drugs, targets and the drugs’ mode of action. Considering AD pathogenesis together with the drugs’ mode of action, we found 19 targets of 92 drugs with anti-AD indication that may be repurposed. We then scored these targets and found CD33 and MIF to be the two highest ranked targets. A protein-protein interaction analysis of 524 AD-related proteins detected a novel network of 11 proteins with CAD as a hub protein (functional enrichment analysis revealed that 5 of these 11 proteins are involved in the “Alanine, Aspartate and Glutamate Metabolism” pathway presented in ).
